Relations of Homo sapiens METTL6 in KEGG, through Pathway Commons
Pathway Commons derived these pairs by rule from the database's reactions. Any PMIDs belong to those reactions, and may not test the pair.

METTL6 catalyses a step that follows the step catalysed by AMD1; ASMT; BHMT; COQ3; COQ5; CPOX; GAMT; GNMT; INMT; MAT2B; NNMT; PEMT.
METTL6 catalyses a step that precedes the step catalysed by ASMT; BHMT; COQ3; COQ5; GAMT; GNMT; INMT; NNMT; PEMT.